Reaction: orotate (MNXM235) + plastoquinol A (MNXM680680) = (S)-dihydroorotate (MNXM252) + plastoquinone-9 (MNXM732531)
Not balanced or not checked.
Compounds:
- orotate (MNXM235; chebi:30839), C5H3N2O4, charge -1, SMILES O=C1C=C(C(=O)[O-])NC(=O)N1
- plastoquinol A (MNXM680680; seedM:cpd29046)
- (S)-dihydroorotate (MNXM252; chebi:30864), C5H5N2O4, charge -1, SMILES O=C1C[C@@H](C(=O)[O-])NC(=O)N1
- plastoquinone-9 (MNXM732531; chebi:28377), C53H80O2, charge 0, SMILES CC(C)=CCC/C(C)=C/CC/C(C)=C/CC/C(C)=C/CC/C(C)=C/CC/C(C)=C/CC/C(C)=C/CC/C(C)=C/CC/C(C)=C/CC1=CC(=O)C(C)=C(C)C1=O

The same reaction in each source database:
- ModelSEED: 2 H+ + S-Dihydroorotate + Plastoquinone A = Orotate + plastoquinol A

Names: dihydroorotate dehydrogenase (quinone); DIHYDROOROTATE-DEHYDROGENASE-RXN.c.plantexp.CPDQT-459_PLASTOQUINONE-9; DIHYDROOROTATE-DEHYDROGENASE-RXN.w.plantexp.CPDQT-459_PLASTOQUINONE-9
EC numbers: 1.3.5.2 (dihydroorotate dehydrogenase (quinone))
Source identifiers: ModelSEED rxn37587, ModelSEED rxn37591
MetaNetX MNXR182408
